Relations of Homo sapiens P4HA3 in Comparative Toxicogenomics Database, through Pathway Commons
This database curates links between chemicals and genes. Its gene-to-gene pairs are inferred by rule, often only because both genes are linked to the same chemical, so the cited papers may not show a direct effect.

P4HA3 has its expression controlled by TGFB1 [PMID 30165855].
P4HA3 is affected by 17beta-estradiol [PMID 30165855]; 2,2',5,5'-tetrachlorobiphenyl [PMID 36804509]; 8-Br-cAMP [PMID 20147733]; N(alpha)-methyl-L-tryptophan [PMID 31054353]; Resveratrol [PMID 23557933]; benzo[a]pyrene [PMID 22178795, 27901495]; benzo[a]pyrene diol epoxide I [PMID 20382639]; bisphenol A [PMID 27685785, 30951980]; calcitriol [PMID 26485663]; cisplatin [PMID 27392435]; deoxynivalenol [PMID 31863870]; doxorubicin [PMID 29803840]; formaldehyde [PMID 28937961]; potassium chromate [PMID 22714537]; silicon dioxide [PMID 25895662].